# Pik3cb, phosphatidylinositol-4,5-bisphosphate 3-kinase, catalytic subunit beta (Rattus norvegicus)

Lipid-related gene in the LIPID MAPS Proteome Database (LMP012824). Gene ID 85243. UniProt Q9Z1L0.

Map Location: 8q31
EC Number: 2.7.1.153
Summary: may play a role in hepatocyte proliferation and DNA replication [RGD, Feb 2006]
Catalytic Activity: ATP + 1-phosphatidyl-1D-myo-inositol 4,5- bisphosphate = ADP + 1-phosphatidyl-1D-myo-inositol 3,4,5- trisphosphate.
Function: Phosphoinositide-3-kinase (PI3K) that phosphorylates PtdIns (Phosphatidylinositol), PtdIns4P (Phosphatidylinositol 4- phosphate) and PtdIns(4,5)P2 (Phosphatidylinositol 4,5- bisphosphate) to generate phosphatidylinositol 3,4,5-trisphosphate (PIP3). PIP3 plays a key role by recruiting PH domain-containing proteins to the membrane, including AKT1 and PDPK1, activating signaling cascades involved in cell growth, survival, proliferation, motility and morphology. Involved in the activation of AKT1 upon stimulation by G-protein coupled receptors (GPCRs) ligands such as CXCL12, sphingosine 1-phosphate, and lysophosphatidic acid. May also act downstream receptor tyrosine kinases. Required in different signaling pathways for stable platelet adhesion and aggregation. Plays a role in platelet activation signaling triggered by GPCRs, alpha-IIb/beta-3 integrins (ITGA2B/ ITGB3) and ITAM (immunoreceptor tyrosine-based activation motif)-bearing receptors such as GP6. Regulates the strength of adhesion of ITGA2B/ ITGB3 activated receptors necessary for the cellular transmission of contractile forces. Required for platelet aggregation induced by F2 (thrombin) and thromboxane A2 (TXA2). Has a role in cell survival. May have a role in cell migration. Involved in the early stage of autophagosome formation. Modulates the intracellular level of PtdIns3P (Phosphatidylinositol 3-phosphate) and activates PIK3C3 kinase activity. May act as a scaffold, independently of its lipid kinase activity to positively regulate autophagy. May have a role in insulin signaling as scaffolding protein in which the lipid kinase activity is not required. May have a kinase-independent function in regulating cell proliferation and in clathrin-mediated endocytosis. Mediator of oncogenic signal in cell lines lacking PTEN. The lipid kinase activity is necessary for its role in oncogenic transformation. Required for the growth of ERBB2 and RAS driven tumors (By similarity)
Pathway: Phospholipid metabolism; phosphatidylinositol phosphate biosynthesis.
Similarity: Belongs to the PI3/PI4-kinase family. {ECO:0000255 PROSITE-ProRule:PRU00877, ECO:0000255 PROSITE- ProRule:PRU00879, ECO:0000255 PROSITE-ProRule:PRU00880}.
Similarity: Contains 1 C2 PI3K-type domain. {ECO:0000255 PROSITE- ProRule:PRU00880}.
Similarity: Contains 1 PI3K-ABD domain. {ECO:0000255 PROSITE- ProRule:PRU00877}.
Similarity: Contains 1 PI3K/PI4K domain. {ECO:0000255 PROSITE- ProRule:PRU00269}.
Similarity: Contains 1 PI3K-RBD domain. {ECO:0000255 PROSITE- ProRule:PRU00879}.
Similarity: Contains 1 PIK helical domain. {ECO:0000255 PROSITE- ProRule:PRU00878}.
Subcellular Location: Cytoplasm . Nucleus . Note=Interaction with PIK3R2 is required for nuclear localization and export.
Subunit: Heterodimer of a catalytic subunit PIK3CB and a p85 regulatory subunit (PIK3R1, PIK3R2 or PIK3R3). Interaction with PIK3R2 is required for nuclear localization and nuclear export (By similarity). Part of a complex with PIK3R1 and PTEN (By similarity). Binding to PTEN may antagonize the lipid kinase activity under normal growth conditions (By similarity). Part of a complex involved in autophagosome formation composed of PIK3C3 and PIK3R4 (By similarity). Interacts with BECN1, ATG14 and RAB5A (By similarity)
KEGG pathways: Acute myeloid leukemia; Adrenergic signaling in cardiomyocytes; Aldosterone-regulated sodium reabsorption; Amoebiasis; AMPK signaling pathway; Apoptosis; Bacterial invasion of epithelial cells; B cell receptor signaling pathway; cAMP signaling pathway; Carbohydrate digestion and absorption; cGMP-PKG signaling pathway; Chagas disease (American trypanosomiasis); Chemokine signaling pathway; Cholinergic synapse; Chronic myeloid leukemia; Colorectal cancer; Endometrial cancer; Epstein-Barr virus infection; ErbB signaling pathway; Estrogen signaling pathway; Fc epsilon RI signaling pathway; Fc gamma R-mediated phagocytosis; Focal adhesion; FoxO signaling pathway; Glioma; Hepatitis B; Hepatitis C; HIF-1 signaling pathway; HTLV-I infection; Inflammatory mediator regulation of TRP channels; Influenza A; Inositol phosphate metabolism; Insulin signaling pathway; Jak-STAT signaling pathway; Leukocyte transendothelial migration; Measles; Melanoma; mTOR signaling pathway; Natural killer cell mediated cytotoxicity; Neurotrophin signaling pathway; Non-alcoholic fatty liver disease (NAFLD); Non-small cell lung cancer; Osteoclast differentiation; Oxytocin signaling pathway; Pancreatic cancer; Pathways in cancer; Phosphatidylinositol signaling system; PI3K-Akt signaling pathway; Platelet activation; Progesterone-mediated oocyte maturation; Prolactin signaling pathway; Prostate cancer; Proteoglycans in cancer; Rap1 signaling pathway; Ras signaling pathway; Regulation of actin cytoskeleton; Renal cell carcinoma; Signaling pathways regulating pluripotency of stem cells; Small cell lung cancer; T cell receptor signaling pathway; Thyroid hormone signaling pathway; TNF signaling pathway; Toll-like receptor signaling pathway; Toxoplasmosis; Type II diabetes mellitus; VEGF signaling pathway; Viral carcinogenesis
GO function: 1-phosphatidylinositol-3-kinase activity (IDA); 1-phosphatidylinositol-4-phosphate 3-kinase activity (IBA); ATP binding (IEA); phosphatidylinositol 3-kinase activity (NAS); phosphatidylinositol-4,5-bisphosphate 3-kinase activity (IBA)
GO process: autophagy (IEA); cell adhesion (IEA); endocytosis (IEA); phosphatidylinositol-3-phosphate biosynthetic process (IDA); phosphatidylinositol-mediated signaling (IEA); phosphatidylinositol phosphorylation (IDA)
GO component: brush border membrane (IDA); cytosol (TAS); nucleus (IEA); phosphatidylinositol 3-kinase complex (IDA)
Domains: Armadillo-type fold; C2 domain; Phosphatidylinositol 3-/4-kinase, catalytic domain; Phosphatidylinositol 3-kinase Ras-binding (PI3K RBD) domain; Phosphatidylinositol 3-kinase adaptor-binding (PI3K ABD) domain; Phosphatidylinositol 3-kinase, C2 domain; Phosphatidylinositol 3/4-kinase, conserved site; Phosphatidylinositol Kinase; Phosphoinositide 3-kinase, accessory (PIK) domain; Protein kinase-like domain; Ubiquitin-related domain